Glycerylphosphorylcholine
Rattus norvegicus, Comparative Toxicogenomics Database, MeSH D005997

Effects on cell and tissue processes:
- [1,2-bis(2,4,6-tribromophenoxy)ethane affects cellular metabolic process] which results in increased abundance of Glycerylphosphorylcholine, in Serum (PMID 38969211)
- [Indomethacin affects choline metabolic process] which results in decreased abundance of Glycerylphosphorylcholine, in Kidney (PMID 36868495)
- [Indomethacin affects glycerophospholipid metabolic process] which results in decreased abundance of Glycerylphosphorylcholine, in Serum (PMID 36868495)
- [furan affects membrane organization] which results in increased abundance of Glycerylphosphorylcholine, in Liver (PMID 27402187)
- [Carticaine affects phospholipid metabolic process] which results in increased abundance of Glycerylphosphorylcholine, in Schwann Cells, Cell Line, Transformed (PMID 39580065)
- [Lidocaine affects phospholipid metabolic process] which results in increased abundance of Glycerylphosphorylcholine, in Schwann Cells, Cell Line, Transformed (PMID 39580065)
- [Cisplatin affects regulation of metabolic process] which results in increased abundance of Glycerylphosphorylcholine, in Kidney (PMID 31926187)
